Reaction: Lysophosphatidic acid (MNXM163842) + CoA (MNXM727276) = Rtotalcoa c (MNXM4801) + sn-glycerol 3-phosphate (MNXM66)
Not balanced or not checked.
Compounds:
- Lysophosphatidic acid (MNXM163842; biggM:alpa_cho)
- CoA (MNXM727276; chebi:57287), C21H32N7O16P3S, charge -4, SMILES CC(C)(COP(=O)([O-])OP(=O)([O-])OC[C@H]1O[C@@H](N2C=NC3=C2N=CN=C3N)[C@H](O)[C@@H]1OP(=O)([O-])[O-])[C@@H](O)C(=O)NCCC(=O)NCCS
- Rtotalcoa c (MNXM4801; biggM:Rtotalcoa), C22H31N7O17P3S*, charge -4, SMILES [*]C(=O)SCCNC(=O)CCNC(=O)[C@H](O)C(C)(C)COP(=O)([O-])OP(=O)([O-])OC[C@H]1O[C@@H](N2C=NC3=C2N=CN=C3N)[C@H](O)[C@@H]1OP(=O)([O-])[O-]
- sn-glycerol 3-phosphate (MNXM66; chebi:57597), C3H7O6P, charge -2, SMILES O=P([O-])([O-])OC[C@H](O)CO

The same reaction in each source database:
- BiGG: Coenzyme A + Lysophosphatidic acid = Glycerol 3-phosphate + Rtotalcoa c

Names: Glycerol-3-phosphate acyltransferase

Source identifiers: BiGG GPAM_cho, BiGG GPAMm_cho
MetaNetX MNXR143148
